Pathway: L-proline biosynthesis
Organism: Novosphingobium aromaticivorans (strain ATCC 700278 / DSM 12444 / CCUG 56034 / CIP 105152 / NBRC 16084 / F199)

Class: Amino-acid biosynthesis

Sub-pathway: L-glutamate 5-semialdehyde from L-glutamate
Step 1 of 2: Glutamate 5-kinase, gene proB (Saro_1146), UniProt Q2G982, EC 2.7.2.11
  L-glutamate + ATP = L-glutamyl 5-phosphate + ADP [RHEA:14877]
  Location: Cytoplasm
  Evidence for the pathway: by sequence model
Step 2 of 2: Gamma-glutamyl phosphate reductase, gene proA (Saro_0060), UniProt Q2GCB4, EC 1.2.1.41
  L-glutamate 5-semialdehyde + phosphate + NADP(+) = L-glutamyl 5-phosphate + NADPH + H(+) [RHEA:19541]
  Location: Cytoplasm
  Function: Catalyzes the NADPH-dependent reduction of L-glutamate 5-phosphate into L-glutamate 5-semialdehyde and phosphate. The product spontaneously undergoes cyclization to form 1-pyrroline-5-carboxylate.
  Evidence for the pathway: by sequence model
